11 reactions in ModelSEED biochemistry, ordered through shared intermediates.

1. UDP-N-acetylglucosamine <=> UDP-N-acetyl-D-mannosamine
  UDP-N-acetyl-D-glucosamine 2-epimerase, rxn00297; EC 5.1.3.14; dG'0 -0.6 +/- 0.0 kcal/mol (openTECR)
2. H2O + 2 NAD + UDP-N-acetyl-D-mannosamine <=> 2 NADH + 3 H+ + UDP-N-acetyl-beta-D-mannosaminouronate
  UDPMANNACADEHYDROG-RXN.c, rxn27414; EC 1.1.1.-, 1.1.1.336; dG'0 -2.5 +/- 0.6 kcal/mol (eQuilibrator)
3. Undecaprenyl diphospho N-acetyl-glucosamine + UDP-N-acetyl-beta-D-mannosaminouronate <=> UDP + H+ + Undecaprenyl-diphospho-N-acetylglucosamine-N-acetylmannosaminuronate
  uridine diphosphoacetylmannosaminuronate-acetylglucosaminylpyrophosphorylundecaprenol acetylmannosaminuronosyltransferase, rxn27413; EC 2.4.1.180; dG'0 -2.0 +/- 0.5 kcal/mol (eQuilibrator)
4. dTDP-4-acetamido-4,6-dideoxy-D-galactose + Undecaprenyl-diphospho-N-acetylglucosamine-N-acetylmannosaminuronate <=> H+ + dTDP + Undecaprenyl-diphospho N-acetylglucosamine-N-acetylmannosaminuronate-N-acetamido-4,6-dideoxy-D-galactose
  FUC4NACTRANS-RXN.c, rxn08023; EC 2.4.1.-, 2.4.1.325; dG'0 -4.0 +/- 0.7 kcal/mol (eQuilibrator)
5. Undecaprenyl-diphospho N-acetylglucosamine-N-acetylmannosaminuronate-N-acetamido-4,6-dideoxy-D-galactose [inside] <=> Undecaprenyl-diphospho N-acetylglucosamine-N-acetylmannosaminuronate-N-acetamido-4,6-dideoxy-D-galactose [outside]
  TRANS-RXN0-279.cp, rxn08411
6. H+ + Glucose-1-phosphate + TTP <=> PPi + dTDPglucose
  dTTP:alpha-D-glucose-1-phosphate thymidylyltransferase, rxn01675; EC 2.7.7.24; dG'0 0.2 +/- 0.0 kcal/mol (openTECR)
7. dTDPglucose => H2O + dTDP-4-oxo-6-deoxy-D-glucose
  dTDPglucose 4,6-hydro-lyase, rxn01997; EC 4.2.1.46; dG'0 -9.4 +/- 0.8 kcal/mol (eQuilibrator)
8. 2-Oxoglutarate + dTDP-4-amino-4,6-dideoxy-D-galactose <=> L-Glutamate + dTDP-4-oxo-6-deoxy-D-glucose
  dTDP-4-amino-4,6-dideoxy-D-galactose:2-oxoglutarate aminotransferase, rxn03066; EC 2.6.1.-, 2.6.1.33, 2.6.1.59; dG'0 -0.4 +/- 0.0 kcal/mol (openTECR)
9. UDP-N-acetylglucosamine + Undecaprenylphosphate <=> UMP + Undecaprenyl diphospho N-acetyl-glucosamine
  UDP-N-acetyl-D-glucosamine:undecaprenyl-phosphate N-acetyl-D-glucosamine phosphotransferase, rxn08040; EC 2.7.8.33
10. UDP-N-acetylglucosamine + di-trans,poly-cis-Undecaprenyl phosphate <=> UMP + Undecaprenyl diphospho N-acetyl-glucosamine
  WecA, rxn19774; EC 2.7.8.33
11. Acetyl-CoA + dTDP-4-amino-4,6-dideoxy-D-galactose <=> CoA + H+ + dTDP-4-acetamido-4,6-dideoxy-D-galactose
  TDPFUCACTRANS-RXN.c, rxn11409; EC 2.3.1.-, 2.3.1.210; dG'0 -4.7 +/- 0.6 kcal/mol (eQuilibrator)

The MetaCyc pathway above is enterobacterial common antigen biosynthesis.
Classes: Lipopolysaccharide Biosynthesis; Cell Structure Biosynthesis
Contains: dTDP-L-rhamnose biosynthesis; dTDP-N-acetylthomosamine biosynthesis; UDP-N-acetyl-α-D-mannosaminouronate biosynthesis